atp6v0b (ZFIN:ZDB-GENE-030131-443)
Organism: Danio rerio
Type: Gene Ontology causal activity model

Annotated activities:
- atp6v0b acts causally upstream of or within developmental pigmentation [mutant phenotype: PMID 18479681]
- atp6v0b acts causally upstream of or within retina development in camera-type eye [mutant phenotype: PMID 18479681]